References for The Light-driven Calcium Ion Transporter (L-CAT) Family (TC 3.F.2)

Bennett, I.M., H.M. Farfano, F. Bogani, A. Primak, P.A. Liddell, L. Otero, L. Sereno, J.J. Silber, A.L. Moore, T.A. Moore, and D. Gust. (2002). Active transport of Ca2+ by an artificial photosynthetic membrane. Nature 420: 398-401.